Organism: Homo sapiens
Source: DisGeNet, disease

Members (6):
1. ACTN1, GP1BB, ITGA2B, ITGB3, TPM4, TUBB1

Category: Autosomal dominant macrothrombocytopenia